MNXR156702: Exchange of ArgValTrp

Reaction: Arginyl-Valyl-Tryptophan [side 1] = Arginyl-Valyl-Tryptophan [side 2]
Mass and charge balanced. Transport between compartments.

The same reaction in each source database:
- BiGG EX_argvaltrp_e (Exchange of ArgValTrp): Arginyl-Valyl-Tryptophan [model boundary] = Arginyl-Valyl-Tryptophan [extracellular]
